Graphic summary representation of tryptophan metabolism and disposition in cancer biology and proposed therapeutic strategies
Tryptophan metabolism and disposition in cancer biology and immunotherapy. Abdulla A.-B. Badawy. Biosci Rep. 2022 Nov 30;42(11):BSR20221682. PMC9653095, F6

See the text for abbreviations. Plasma Trp exists largely bound to albumin and its tissue uptake depends on how much exists freely, which depends on levels of albumin and the physiological displacers NEFA. Albumin is decreased and NEFA are increased in cancer, hence the increase in free [Trp]. Kyn metabolite formation is controlled by flux of free Trp down the KP and activities of TDO and IDO. Increased production of some Kyn metabolites in host and tumour undermines innate immunity. Down regulation of QPRT in host results in impaired conversion of QA into NAD+. A further loss of NAD+ in host results from activation of the AhR by KA and subsequent up-regulation of the NAD+ consumers PARPs and SIRTs. Tumours recruit Trp from host with the help of Trp transporters and ensure an uninterrupted production of Kyn metabolites to undermine T-cell activity by up-regulating TDO, IDO and FAMID and simultaneously maintain adequate NAD+ levels by up-regulating the salvage pathway.

Candidate Homo sapiens genes, from OCR of the figure and alias matching: KYNU, SLC7A5, SLC3A2, SLC7A8
